Compound: Narcotoline
KEGG compound C09593

[Properties]
* Formula: C21H21NO7
* Exact mass: 399.1318
* Mol weight: 399.39

[Reactions]
* Narcotoline hemiacetal + NAD+ <=> Narcotoline + NADH + H+ (R11696, EC 1.1.1.415)
* Narcotoline + S-Adenosyl-L-methionine <=> alpha-Narcotine + S-Adenosyl-L-homocysteine (R12262, EC 2.1.1.352)

[Pathways]
* Isoquinoline alkaloid biosynthesis (map00950)
* Biosynthesis of secondary metabolites (map01110)

[Classification]
* Phytochemical compounds > Alkaloids > Alkaloids derived from tyrosine > Isoquinoline alkaloids

[Cross-references]
* CAS: 521-40-4
* PubChem: 11784
* KNApSAcK: C00001892
* NIKKAJI: J6.614A
